Cefoperazone
Mus musculus, Comparative Toxicogenomics Database, MeSH D002438

Interactions in context:
- Cefoperazone inhibits the reaction [SLC22A7 protein results in increased uptake of Glutarates] (PMID 12065749)

Effects on cell and tissue processes:
- Cefoperazone results in increased host-mediated regulation of intestinal microbiota composition, in Feces (PMID 31532247)
- [Cefoperazone co-treated with sodium arsenate] results in increased negative regulation of organ growth, in Spleen (PMID 33901602)
- [Cefoperazone co-treated with sodium arsenate] results in increased positive regulation of organ growth, in Cecum (PMID 33901602)
- [Cefoperazone co-treated with sodium arsenate] results in decreased sodium ion homeostasis, in Serum (PMID 33901602)
- [[Cefoperazone co-treated with sodium arsenate] results in decreased sodium ion homeostasis] which results in increased abundance of Sodium, in Serum (PMID 33901602)
